Fbxw8: innate immunity interactions
Curated in InnateDB. Organism: Mus musculus.

- CUL1 interacts with Fbxw8 (physical association). anti tag coimmunoprecipitation, embryonic kidney cell line, PMID 16880526; anti tag coimmunoprecipitation, kidney cell line, PMID 11735228
- CUL7 interacts with Fbxw8 (physical association). anti tag coimmunoprecipitation, embryonic kidney cell line, PMID 16880526
- Complex of 3 interactors (physical association). anti tag coimmunoprecipitation, fibroblast, embryonic fibroblast cell line, PMID 16880526
- Cul1 interacts with Fbxw8 (physical association). coimmunoprecipitation, stem cell, embryonic stem cell, PMID 16880526; affinity chromatography technology, PMID 16880526
- Fbxw8 interacts with Cul7 (physical association). coimmunoprecipitation, stem cell, embryonic stem cell, PMID 16880526; anti tag coimmunoprecipitation, fibroblast, embryonic fibroblast cell line, PMID 16880526; affinity chromatography technology, PMID 16880526
- SKP1 interacts with Fbxw8 (physical association). anti tag coimmunoprecipitation, kidney cell line, PMID 11735228